Aminocaproic Acid
Mus musculus, Comparative Toxicogenomics Database, MeSH D015119

Interactions in context:
- Aminocaproic Acid inhibits the reaction [PLG protein results in increased phosphorylation of MAPK1 protein] (PMID 17482686)
- Aminocaproic Acid inhibits the reaction [PLG protein results in increased phosphorylation of MAPK3 protein] (PMID 17482686)
